# ykoK regulon

Organism: Bacillus halodurans C-125
Source: RegPrecise 3
Regulator type: RNA regulatory element
Size: 5 genes in 2 operons
Method: comparative genomics reconstruction; positions are relative to the first gene's start codon

Regulated operons:
Operon sapB-mgtE
  Element: ACAACCACTTCGTTA... at -318 (score 149.5)
  sapB (BH3225): Peptide transport system permease protein sapB (TC 3.A.1.5.5)
  mgtE (BH3224): Magnesium transporter
Operon BH1946-mgtE-mgtE
  Element: ATCATCCTCGTTAGG... at -365 (score 132.9)
  BH1946: transposase (01)
  mgtE (BH1947): Magnesium transporter
  mgtE (BH1948): Magnesium transporter

Biological process: Magnesium homeostasis
Effector: Magnesium ion, (Mg2+)
Regulator family: RF00380
Regulog: ykoK - Bacillales
